N-(2-(4-bromocinnamylamino)ethyl)-5-isoquinolinesulfonamide
Oncorhynchus mykiss, Comparative Toxicogenomics Database, MeSH C063509

Interactions in context:
- N-(2-(4-bromocinnamylamino)ethyl)-5-isoquinolinesulfonamide inhibits the reaction [Monocrotophos results in increased expression of CYP11A1 mRNA] (PMID 25317747)
- N-(2-(4-bromocinnamylamino)ethyl)-5-isoquinolinesulfonamide inhibits the reaction [Monocrotophos results in increased expression of CYP17 mRNA] (PMID 25317747)
